A KEGG ortholog group

Functional classification
KEGG Orthology (KO) > Brite Hierarchies > Protein families: signaling and cellular processes > Cytoskeleton proteins
Cytoskeleton proteins > Eukaryotic cytoskeleton proteins > Microtubules > Tubulin-binding proteins > Others

This ortholog is spermatid-specific manchette-related protein 1.
KEGG ortholog K18634
Symbol: SMRP1

Genes in model organisms
Homo sapiens (human): SPMIP6
Mus musculus (house mouse): Spmip6
Rattus norvegicus (rat): Spmip6

Cross-references
GO: 0043014

References
Matsuoka Y et al. Isolation and characterization of the spermatid-specific Smrp1 gene encoding a novel manchette protein. Mol Reprod Dev 75:967-75 (2008) PMID:18163442
